EC 2.7.1.23: NAD+ kinase (BRENDA) (part 2 of 6)
Reaction: ATP + NAD+ = ADP + NADP+

Substrates and products (continued):
- GTP + NAD+ -> GDP + NADP+ (isoenzyme 1: 96% of the activity with ATP. Isoenzyme 2: most effective phosphoryl donor); Euglena gracilis, Euglena gracilis Z [Stephan 2000a]
- GTP + NADH -> GDP + NADPH (102% activity compared to ATP); Entamoeba histolytica [Jeelani 2013]
- hexametaphosphate + NAD+ -> ? + NADP+ (194% activity compared to ATP); Homo sapiens [Ohashi 2012]
- hexametaphosphate + NAD+ -> NADP+ + ? (47% of the activity with ATP); Methanocaldococcus jannaschii [Kawai 2005]
- hexaphosphate + NAD+ -> pentaphosphate + NADP+; Corynebacterium glutamicum subsp. lactofermentum, Corynebacterium glutamicum subsp. lactofermentum JHI3-156 [Shi 2012a]
- hexapolyphosphate + NAD+ -> pentapolyphosphate + NADP+; Corynebacterium glutamicum, Corynebacterium glutamicum ATCC 13869 [Shi 2012a]
- ITP + NAD+ -> IDP + NADP+; Azotobacter vinelandii, Pisum sativum [Chung 1967, Muto 1983]
- ITP + NAD+ -> IDP + NADP+ (104% activity compared to ATP); Homo sapiens [Ohashi 2012]
- ITP + NAD+ -> IDP + NADP+ (7% of the activity with ATP); Strongylocentrotus purpuratus [Blomquist 1973]
- ITP + NAD+ -> IDP + NADP+ (89% of the activity with polyP27); Pyrococcus horikoshii [Sakuraba 2005]
- metaphosphate + NAD+ -> ? + NADP+ (280% activity compared to ATP); Homo sapiens [Ohashi 2012]
- NAD+ + ATP -> NADP+ + ADP; Escherichia coli, Micrococcus flavus [Mori 2005b]
- NAD+ + poly(P)4 -> NADP+ + poly(P)3; Micrococcus flavus [Mori 2005b]
- NADH + ATP -> NADPH + ADP; Saccharomyces cerevisiae [Shi 2005]
- NADH + poly(P)4 -> NADPH + poly(P)3; Mycobacterium tuberculosis, Methanocaldococcus jannaschii, Pyrococcus horikoshii, Bacillus subtilis, Micrococcus luteus, Mycobacterium tuberculosis H37Rv [Kawai 2008a]
- polyphosphate + NAD+ -> (phosphate)n-1 + NADP+; Mycobacterium tuberculosis [Raffaelli 2004]
- polyphosphate + NAD+ -> (phosphate)n-1 + NADP+ (activity with polyphosphates in decreasing order: polyP27, polyP32, polyP18, polyP46, polyP62, polyP5, no activity with orthophosphate or diphosphate); Pyrococcus horikoshii [Sakuraba 2005]
- polyphosphate + NAD+ -> ?; Mycobacterium tuberculosis, Mycobacterium tuberculosis H37Rv, Micrococcus flavus [Mori 2001, Kawai 2003]
- polyphosphate + NAD+ -> ? (50% of the activity with ATP); Bacillus subtilis [Garavaglia 2003]
- polyphosphate(20) + NAD+ -> polyphosphate(19) + NADP+; Corynebacterium glutamicum, Corynebacterium glutamicum ATCC 13032 [Lindner 2010]
- polyphosphate(25) + NAD+ -> polyphosphate(24) + NADP+; Corynebacterium glutamicum, Corynebacterium glutamicum ATCC 13032 [Lindner 2010]
- polyphosphate(45) + NAD+ -> polyphosphate(44) + NADP+; Corynebacterium glutamicum, Corynebacterium glutamicum ATCC 13032 [Lindner 2010]
- polyphosphate(65) + NAD+ -> polyphosphate(64) + NADP+; Corynebacterium glutamicum [Lindner 2010]
- polyphosphate(75) + NAD+ -> polyphosphate(74) + NADP+; Corynebacterium glutamicum [Lindner 2010]
- tetraphosphate + NAD+ -> triphosphate + NADP+; Corynebacterium glutamicum [Lindner 2010]
- tetrapolyphosphate + NAD+ -> tripolyphosphate + NADP+ (84% activity compared to ATP); Homo sapiens [Ohashi 2012]
- triphosphate + NAD+ -> diphosphate + NADP+; Corynebacterium glutamicum [Lindner 2010]
- TTP + NAD+ -> TDP + NADP+ (13% of the activity with polyP27); Pyrococcus horikoshii [Sakuraba 2005]
- TTP + NAD+ -> TDP + NADP+ (19% of the activity with ATP); Sphingomonas sp. [Ochiai 2004]
- TTP + NAD+ -> TDP + NADP+ (40% of maximal activity); Escherichia coli [Kawai 2001]
- TTP + NAD+ -> TDP + NADP+ (71% of the activity with ATP); Methanocaldococcus jannaschii [Kawai 2005]
- TTP + NAD+ -> TDP + NADP+ (87% activity compared to ATP); Homo sapiens [Ohashi 2012]
- TTP + NADH -> TDP + NADPH (50% activity compared to ATP); Entamoeba histolytica [Jeelani 2013]
- UTP + NAD+ -> UDP + NADP+; Pisum sativum, Arabidopsis thaliana [Muto 1983, Li 2018]
- UTP + NAD+ -> UDP + NADP+ (109% of the activity with ATP); Escherichia coli, Escherichia coli MG1655 [Kawai 2001]
- UTP + NAD+ -> UDP + NADP+ (114% of the activity with ATP); Methanocaldococcus jannaschii [Kawai 2005]
- UTP + NAD+ -> UDP + NADP+ (41% activity compared to ATP); Homo sapiens [Ohashi 2012]
- UTP + NAD+ -> UDP + NADP+ (48% of the activity with ATP); Sphingomonas sp. [Ochiai 2004]
- UTP + NAD+ -> UDP + NADP+ (5% of the activity with ATP); Strongylocentrotus purpuratus [Blomquist 1973]
- UTP + NAD+ -> UDP + NADP+ (94% of the activity with polyP27); Pyrococcus horikoshii [Sakuraba 2005]
- UTP + NAD+ -> UDP + NADP+ (isoenzyme 1: 12% of the activity with ATP. Isoenzyme 2: 19% of the activity with ATP); Euglena gracilis, Euglena gracilis Z [Stephan 2000a]
- UTP + NADH -> UDP + NADPH (69% activity compared to ATP); Entamoeba histolytica, Entamoeba histolytica HM1: IMSS cl 6 [Jeelani 2013]

Cofactors:
- NAD+; Cyberlindnera jadinii, Azotobacter vinelandii, Columba sp., Strongylocentrotus purpuratus, Gallus gallus, Bacillus licheniformis, Saccharomyces cerevisiae, Bacillus subtilis, Mycobacterium tuberculosis, Euglena gracilis, Escherichia coli, Pisum sativum, Micrococcus flavus, Bos taurus, Homo sapiens, Glycine max, Phaseolus vulgaris, Phaseolus acutifolius, Avena sativa, Solanum pimpinellifolium, Arabidopsis thaliana [Butler 1982, Chung 1967, Bulygina 1982, Blomquist 1980, Blomquist 1973, Ji 1984, Apps 1975, Zerez 1986, Orringer 1971, Tseng 1979, Garavaglia 2003, Mori 2001, Delumeau 1998a, Kawai 2001, Liao 1996, Kawai 2003, Stephan 2000a, Lerner 2001, Guerrier 1997, Morere-Le Paven 1998, Lee 1997, Stephan 2000b, Gallais 2000, Delumeau 1998b, Muto 1983]
- NAD+; further papers [Williams 1985, McGuiness 1985, Kawai 2008a, Takahashi 2009, Waller 2010]

Metals and ions:
- NADK1 is Ca2+/calmodulin-independent, and not activated by Ca2+/calmodulin; Arabidopsis thaliana [Kawai 2008a]
- NADK2 is Ca2+/calmodulin-independent, and not activated by Ca2+/calmodulin; Arabidopsis thaliana [Kawai 2008a]
- NADK3 is Ca2+/calmodulin-independent, and not activated by Ca2+/calmodulin; Arabidopsis thaliana [Kawai 2008a]
- addition of NaCl or KCl does not alter ATP-dependent activity; Corynebacterium glutamicum [Lindner 2010]
- enzyme activity is independent of bivalent cations when using ATP; Corynebacterium glutamicum [Lindner 2010]
- no activity is detected in presence of Li+, Na+, and K+; Entamoeba histolytica [Jeelani 2013]
- Ca2+ (43% activity at 5 mM compared to Mg2+); Entamoeba histolytica [Jeelani 2013]
- Ca2+ (5 mM, 33% of the activation obtained with Mn2+); Strongylocentrotus purpuratus [Blomquist 1980, Blomquist 1973]
- Ca2+ (Ca2+-calmodulin-dependent enzyme. Half-saturating concentration of Ca2+ is 0.07 mM); Pisum sativum [Muto 1983]
- Ca2+ (Ca2+/calmodulin regulates NAD kinase activity. Ca2+/calmodulin has no detectable effect on recombinant human NAD kinase); Homo sapiens [Kawai 2008a]
- Ca2+ (Ca2+/calmodulin-binding domain); Glycine max, Triticum sp., Lactuca sativa, Oryza sativa, Sorghum sp. [Kawai 2008a]
- Ca2+ (five forms of NAD+ kianse: 1. a solvent Ca2+ sensitive form, 2. and 3. two Ca2+-calmodulin independent forms, one solvent and one membranal, 4. and 5. two Ca2+-calmodulin dependent forms, one solvent and one membranal.In dry seeds the membranal-Ca2+-calmodulin-dependent form represents 100% of the total pelletable activity); Phaseolus vulgaris, Phaseolus acutifolius [Stephan 2000b]
- Ca2+ (half-maximal activity at free calcium of approximately 0.0004 mM); Homo sapiens [Williams 1985]
- Ca2+ (optimal Ca2+ concentration is 0.0001 mM for enzyme activated by type II calmodulin, 0.001-0.005 mM for enzyme activated by type I calmodulin. Activation is highest at pH 6.8-7.1. No activation by type III calmodulin); Pisum sativum [Takahashi 2006]
- Ca2+ (several divalent cations satisfy the metal ion requirement: Mg2+, Mn2+, Ca2+, Fe2+, Zn2+ and Co2+); Bacillus licheniformis [Zerez 1986]
- Ca2+ (several divalent cations satisfy the metal ion requirement: Mg2+, Mn2+, Ca2+, Fe2+, Zn2+ and Co2+. Most effective are Mn2+, Mg2+ and Ca2+. Maximal activity with Ca2+ at 9.0 mM); Bacillus licheniformis [Zerez 1986]
- Ca2+ (the Ca2+-calmodulin-dependent NAD+ kinase isoforms, amongst which is the isoform bound to mitochondrial membranes play an important role at the end of sensu stricto germination and during the following growth of Avena sativa); Avena sativa [Gallais 2000]
- Ca2+ a 410000 Da Ca2+-calmodulin-independent isoform and a 63000 Da Ca2+-calmodulin-dependent isoform; Avena sativa [Gallais 2001]
- CaCl2 (46% of activity with MgCl2); Sphingomonas sp. [Ochiai 2004]
- CaCl2 (5 mM, substrate polyP27, 57% activity, substrate ATP, 65% activity); Pyrococcus horikoshii [Sakuraba 2005]
- Co2+ (36% activity at 5 mM compared to Mg2+); Entamoeba histolytica [Jeelani 2013]
- Co2+ (several divalent cations satisfy the metal ion requirement: Mg2+, Mn2+, Ca2+, Fe2+, Zn2+ and Co2+); Bacillus licheniformis [Zerez 1986]
- CoCl2 (31% of activity with MgCl2); Sphingomonas sp. [Ochiai 2004]
- Cu2+ (2% activity at 5 mM compared to Mg2+); Entamoeba histolytica [Jeelani 2013]
- Cu2+ (POS5 is upregulated 3.4fold after treatment for 10 to 12 min with 2.5 mM); Saccharomyces cerevisiae [Kawai 2008a]
- CuCl2 (5 mM, substrate polyP27, 100% activity, substrate ATP, 62% activity); Pyrococcus horikoshii [Sakuraba 2005]
- Fe2+ (83% activity at 5 mM compared to Mg2+); Entamoeba histolytica [Jeelani 2013]
- Fe2+ (several divalent cations satisfy the metal ion requirement: Mg2+, Mn2+, Ca2+, Fe2+, Zn2+ and Co2+); Bacillus licheniformis [Zerez 1986]
- Mg2+; Arabidopsis thaliana, Archaeoglobus fulgidus, Homo sapiens, Listeria monocytogenes [Turner 2004, Liu 2005, Pollak 2007, Poncet-Montange 2007]
- Mg2+ (Mg2+ at 1 mM gives 60% of the maximum activity obtained with Mn2+); Strongylocentrotus purpuratus [Blomquist 1980]
- Mg2+ (activity is dependent on Mg2+, maximal activity at 50 mM); Methanocaldococcus jannaschii [Kawai 2005]
- Mg2+ (activity is strictly dependent on Mg2+. Maximal activity above 5 mM); Homo sapiens [Williams 1985]
- Mg2+ (divalent cation required); Strongylocentrotus purpuratus [Blomquist 1980, Blomquist 1973]
- Mg2+ (enzyme activity is enhanced by Mg2+. The highest activity for ATP is reached with 20 mM Mg2+ (2.6fold higher than with ATP, but without addition of bivalent cations)); Corynebacterium glutamicum [Lindner 2010]
- Mg2+ (maximal activation at a Mg2+:ATP ratio of 1:1); Strongylocentrotus purpuratus [Blomquist 1973]
- Mg2+ (optimal concentration is 10 mM. At 1 mM, 29% of the activation with 1 mM Zn2+); Homo sapiens [Lerner 2001]
- Mg2+ (optimal concentration: 5 mM); Azotobacter vinelandii [Chung 1967]
- Mg2+ (preferred cation, 100% activity at 5 mM); Entamoeba histolytica [Jeelani 2013]
- Mg2+ (required to stabilize phosphoanhydride bonds to ATP); Arabidopsis thaliana [Turner 2004]
- Mg2+ (several divalent cations satisfy the metal ion requirement: Mg2+, Mn2+, Ca2+, Fe2+, Zn2+ and Co2+. Most effective are Mn2+, Mg2+ and Ca2+. Maximal activity with Mg2+ at 7.5 mM); Bacillus licheniformis [Zerez 1986]
- MgCl2; Sphingomonas sp. [Ochiai 2004]
- MgCl2 (5 mM, substrate polyP27, 100% activity, substrate ATP, 100% activity); Pyrococcus horikoshii [Sakuraba 2005]
- Mn2+ (1 mM, 83% of the activation with 1 mM Zn2+); Homo sapiens [Lerner 2001]
- Mn2+ (15% activity at 5 mM compared to Mg2+); Entamoeba histolytica [Jeelani 2013]
- Mn2+ (at pH 6.5, with 2.0 mM NAD+ and 1.0 mM ATP maximal activity is observed with Mn2+ at 0.5 to 1.0 mM); Strongylocentrotus purpuratus [Blomquist 1973]
- Mn2+ (divalent cation required); Strongylocentrotus purpuratus [Blomquist 1980, Blomquist 1973]
- Mn2+ (enzyme activity is enhanced by Mn2+. When using polyphosphate, the enzyme requires bivalent cations, preferably manganese ions, for activity. With polyphosphate, the enzyme is most active in the presence of 15 mM Mn2+ (60% activity compared to ATP with 20 mM Mg2+). 20 mM Mn2+ increases ATP-dependent activity 1.9fold); Corynebacterium glutamicum [Lindner 2010]
- Mn2+ (maximal activity at 0.5 mM); Strongylocentrotus purpuratus [Blomquist 1980]
- Mn2+ (several divalent cations satisfy the metal ion requirement: Mg2+, Mn2+, Ca2+, Fe2+, Zn2+ and Co2+. Most effective are Mn2+, Mg2+ and Ca2+. Maximal activity with Mn2+ at 6.0 mM); Bacillus licheniformis [Zerez 1986]
- MnCl2 (329% of activity with MgCl2); Sphingomonas sp. [Ochiai 2004]
- MnCl2 (5 mM, substrate polyP27, 100% activity, substrate ATP, 62% activity); Pyrococcus horikoshii [Sakuraba 2005]
- Ni2+ (6% activity at 5 mM compared to Mg2+); Entamoeba histolytica [Jeelani 2013]
- NiCl2 (5 mM, substrate polyP27, 80% activity, substrate ATP, 36% activity); Pyrococcus horikoshii [Sakuraba 2005]
- Zn2+ (1 mM, highest activation of divalent metal ions tested); Homo sapiens [Lerner 2001]
- Zn2+ (10% activity at 5 mM compared to Mg2+); Entamoeba histolytica [Jeelani 2013]
- Zn2+ (several divalent cations satisfy the metal ion requirement: Mg2+, Mn2+, Ca2+, Fe2+, Zn2+ and Co2+); Bacillus licheniformis [Zerez 1986]
- ZnCl2 (231% of activity with MgCl2); Sphingomonas sp. [Ochiai 2004]
- ZnCl2 (5 mM, substrate polyP27, 56% activity, substrate ATP, 78% activity); Pyrococcus horikoshii [Sakuraba 2005]

Activators (+):
- NADK2 is Ca2+/calmodulin-independent, and not activated by Ca2+/calmodulin, although recombinant NADK2, which has a calmodulin-binding motif in its N-terminal, is able to bind to calmodulin; Arabidopsis thaliana [Kawai 2008a]
- NADK3 is Ca2+/calmodulin-independent, and not activated by Ca2+/calmodulin; Arabidopsis thaliana [Kawai 2008a]
- irradiation upregulates NADK1 by 8fold. NADK1 is Ca2+/calmodulin-independent, and not activated by Ca2+/calmodulin; Arabidopsis thaliana [Kawai 2008a]
- is not regulated by NADH; Micrococcus luteus [Kawai 2008a]
- overexpression of NADK results in an almost 200fold increase of both the mRNA level, the protein amount and the catalytic activity; Homo sapiens [Pollak 2007]
- 5'-AMP (1.56fold activation at 3.0 mM); Methanocaldococcus jannaschii [Kawai 2005]
- adenine 5 mM, activity of both isoenzymes is modestly enhanced; Avena sativa [Gallais 2001]
- AMP 5 mM, activity of both isoenzymes is modestly enhanced; Avena sativa [Gallais 2001]
- Ca2+; Arabidopsis thaliana [Turner 2004]
- Caffeine 5 mM, activity of both isoenzymes is modestly enhanced; Avena sativa [Gallais 2001]
- Calmodulin; Arabidopsis thaliana [Turner 2004]
- Calmodulin (Ca2+-calmodulin-dependent enzyme. Half-saturating concentration of calmodulin is 19 ng); Pisum sativum [Muto 1983]
- Calmodulin (Ca2+/calmodulin regulates NAD kinase activity. Ca2+/calmodulin has no detectable effect on recombinant human NAD kinase); Homo sapiens [Kawai 2008a]
- Calmodulin (CaM-2 isoform is a significantly more efficient activator of NAD kinase compared with the CaM-4 and CaM-6 isoforma); Pisum sativum [Liao 1996]
- Calmodulin (activates); Pisum sativum [Takahashi 2006]
- Calmodulin (calmodulin-dependent enzyme is stimulated 3.5fold by addition of calmodulin in presence of Ca2+); Homo sapiens [Williams 1985]
- Calmodulin (calmodulin-dependent isoform, full activation in presence of Ca2+); Arabidopsis thaliana [Turner 2004]
- Calmodulin (five forms of NAD+ kinase: 1. a solvent Ca2+ sensitive form, 2. and 3. two Ca2+-calmodulin independent forms, one solvent and one membranal, 4. and 5. two Ca2+-calmodulin dependent forms, one solvent and one membranal. In dry seeds the membranal-Ca2+-calmodulin-dependent form represents 100% of the total pelletable activity); Phaseolus vulgaris, Phaseolus acutifolius [Stephan 2000b]
- Calmodulin (in dry seeds the membranal-Ca2+-calmodulin-dependent form represents 30% of the total pelletable activity); Phaseolus acutifolius [Stephan 2000b]
- Calmodulin (independent on calmodulin); Euglena gracilis [Stephan 2000a]
- Calmodulin (presence of bovine calmodulin, 100% activity, Nicotiana tabacum calmodulin 1, 207% activity, Nicotiana tabacum calmodulin 3, 235% activity, Nicotiana tabacum calmodulin 1, 9% activity); Pisum sativum [Karita 2004]
- Calmodulin (the Ca2+-calmodulin-dependent NAD+ kinase isoforms, amongst which is the isoform bound to mitochondrial membranes play an important role at the end of sensu stricto germination and during the following growth of Avena sativa); Avena sativa [Gallais 2000]
- Calmodulin (the enzyme can be activated by soybean CaM-1, but not by the divergent soybean CaM isoform CaM-4); Pisum sativum [Lee 1997]
- Calmodulin (two peaks of calmodulin-dependent NAD+ kinase activity occur at times when the cells are not actively dividing: the first one, a few hours after medium inoculation and the second one, at the end of the exponential growth phase); Solanum pimpinellifolium [Delumeau 1998b]
- Calmodulin a 410000 Da Ca2+-calmodulin-independent isoform and a 63000 Da Ca2+-calmodulin-dependent isoform; Avena sativa [Gallais 2001]
- D-ribose 5-phosphate 5 mM, activity of both isoenzymes is modestly enhanced; Avena sativa [Gallais 2001]
- H2O2 (upregulates NADK1 by 3fold after treatment of plant cells with 5 mM); Arabidopsis thaliana [Kawai 2008a]
- imidazole 5 mM, activity of both isoenzymes is modestly enhanced; Avena sativa [Gallais 2001]
- nicotinic acid 5 mM, activity of both isoenzymes is modestly enhanced; Avena sativa [Gallais 2001]
- Pyridine 5 mM, activity of both isoenzymes is modestly enhanced; Avena sativa [Gallais 2001]
- quinolinic acid (allosteric activator); Bacillus subtilis [Garavaglia 2003]

Inhibitors (-):
- no inhibition by 2-mercaptoethanol, isoenzyme 1 and 2; Euglena gracilis [Stephan 2000a]
- not inhibited by NADP+; Homo sapiens [Ohashi 2011]
- not inhibitory: NADH; Sphingomonas sp. [Ochiai 2004]
- utr1 shows slow growth in a low-iron medium; Saccharomyces cerevisiae [Kawai 2008a]
- (2S,3R)-5-hydroxy-6,8,10-trimethoxy-2,3-dimethyl-2,3-dihydro-4H-naphtho-(2,3-b)-pyran-4-one (phytotoxin from Guanomyces polythrix, 50% inhibition at 0.0243 mM); Pisum sativum [Mata 2003]
- (2S,3R)-5-hydroxy-6,8-dimethoxy-2,3-dimethyl-2,3-dihydro-4H-naphtho-(2,3-b)-pyran-4-one (phytotoxin from Guanomyces polythrix, 50% inhibition at 0.0422 mM); Pisum sativum [Mata 2003]
- (2S,3S)-5-hydroxy-6,8,10-trimethoxy-2,3-dimethyl-4H-2,3-dihydronaphtho-(2,3-b)-pyran-4-one (phytotoxin from Guanomyces polythrix, 50% inhibition at 0.022 mM); Pisum sativum [Mata 2003]
- (2S,3S)-5-hydroxy-6,8-dimethoxy-2,3-dimethyl-4H-2,3-dihydronaphtho-(2,3-b)-pyran-4-one (phytotoxin from Guanomyces polythrix, 50% inhibition at 0.0401 mM); Pisum sativum [Mata 2003]
- 2'-AMP (2 mM, 25% inhibition); Azotobacter vinelandii [Chung 1967]
- 2-([6-amino-9-[(2R,3R,4S,5R)-5-(aminomethyl)-3,4-dihydroxytetrahydrofuran-2-yl]-9H-purin-8-yl]sulfanyl)-N-[[(2R,3S,4R,5R)-5-(6-amino-9H-purin-9-yl)-3,4-dihydroxytetrahydrofuran-2-yl]methyl]acetamide; Listeria monocytogenes [Gelin 2012]
- 2-(adenosine-8-thio)-N-(3,4-dichlorophenethyl)acetamide; Homo sapiens, Listeria monocytogenes serotype 1/2a [Paoletti 2016]
- 2-(adenosine-8-thio)-N-(3-bromophenethyl)acetamide; Homo sapiens, Listeria monocytogenes serotype 1/2a [Paoletti 2016]
- 2-(adenosine-8-thio)-N-(3-chlorophenethyl)acetamide; Homo sapiens, Listeria monocytogenes serotype 1/2a [Paoletti 2016]
- 2-(adenosine-8-thio)-N-(4-bromophenethyl)acetamide; Homo sapiens, Listeria monocytogenes serotype 1/2a [Paoletti 2016]
- 2-(adenosine-8-thio)-N-(4-chlorophenethyl)acetamide; Listeria monocytogenes serotype 1/2a [Paoletti 2016]
- 2-(adenosine-8-thio)-N-(4-chlorophenethyl)acetamide (20% inhibition at 0.5 mM); Homo sapiens [Paoletti 2016]
- 2-(adenosine-8-thio)-N-[(3-indoyl)ethyl]acetamide; Listeria monocytogenes serotype 1/2a [Paoletti 2016]
- 2-(adenosine-8-thio)-N-[(3-indoyl)ethyl]acetamide (20% inhibition at 0.5 mM); Homo sapiens [Paoletti 2016]
- 2-(adenosine-8-thio)-N-[(4-trifluoromethyl)phenethyl]acetamide; Listeria monocytogenes serotype 1/2a [Paoletti 2016]
- 2-(adenosine-8-thio)-N-[(5-chloro-3-indoyl)ethyl]acetamide; Homo sapiens, Listeria monocytogenes serotype 1/2a [Paoletti 2016]
- 2-(adenosine-8-thio)-N-[(5-methoxy-3-indoyl)ethyl]acetamide; Listeria monocytogenes serotype 1/2a [Paoletti 2016]
- 2-(adenosine-8-thio)-N-phenethylacetamide; Listeria monocytogenes serotype 1/2a [Paoletti 2016]
- 2-(adenosine-8-thio)-N-phenethylacetamide (10% inhibition at 0.4 mM); Homo sapiens [Paoletti 2016]
- 2-[(5'-amino-5'-deoxyadenosine)-8-thio]-N-(3,4-dichlorophenethyl)acetamide; Homo sapiens, Listeria monocytogenes serotype 1/2a [Paoletti 2016]
- 2-[(5'-amino-5'-deoxyadenosine)-8-thio]-N-(3-bromophenethyl)propanamide; Homo sapiens, Listeria monocytogenes serotype 1/2a [Paoletti 2016]
- 2-[(5'-amino-5'-deoxyadenosine)-8-thio]-N-(4-bromophenethyl)acetamide; Homo sapiens, Listeria monocytogenes serotype 1/2a [Paoletti 2016]
- 2-[(5'-azido-5'-deoxyadenosine)-8-thio]-N-(2-benzimidazolylethyl)acetamide; Homo sapiens, Listeria monocytogenes serotype 1/2a [Paoletti 2016]
- 2-[(5'-azido-5'-deoxyadenosine)-8-thio]-N-(2-chloro-5-pyridyl)acetamide; Homo sapiens [Paoletti 2016]
- 2-[(5'-azido-5'-deoxyadenosine)-8-thio]-N-(2-chloro-5-pyridyl)acetamide (10% inhibition at 0.3 mM); Listeria monocytogenes serotype 1/2a [Paoletti 2016]
- 2-[(5'-azido-5'-deoxyadenosine)-8-thio]-N-(2-naphthylethyl)acetamide; Homo sapiens, Listeria monocytogenes serotype 1/2a [Paoletti 2016]
- 2-[(5'-azido-5'-deoxyadenosine)-8-thio]-N-(3,4-dichlorophenethyl)acetamide; Homo sapiens, Listeria monocytogenes serotype 1/2a [Paoletti 2016]
- 2-[(5'-azido-5'-deoxyadenosine)-8-thio]-N-(3-bromobenzyl)acetamide; Homo sapiens, Listeria monocytogenes serotype 1/2a [Paoletti 2016]
- 2-[(5'-azido-5'-deoxyadenosine)-8-thio]-N-(3-bromophenethyl)acetamide; Homo sapiens, Listeria monocytogenes serotype 1/2a [Paoletti 2016]
- 2-[(5'-azido-5'-deoxyadenosine)-8-thio]-N-(3-chlorophenethyl)acetamide; Homo sapiens, Listeria monocytogenes serotype 1/2a [Paoletti 2016]
- 2-[(5'-azido-5'-deoxyadenosine)-8-thio]-N-(3-ethynylphenethyl)acetamide; Listeria monocytogenes serotype 1/2a [Paoletti 2016]
- 2-[(5'-azido-5'-deoxyadenosine)-8-thio]-N-(3-ethynylphenethyl)acetamide (40% inhibition at 0.25 mM); Homo sapiens [Paoletti 2016]
- 2-[(5'-azido-5'-deoxyadenosine)-8-thio]-N-(3-trifluoromethylphenethyl)acetamide; Homo sapiens, Listeria monocytogenes serotype 1/2a [Paoletti 2016]
- 2-[(5'-azido-5'-deoxyadenosine)-8-thio]-N-(4-bromophenethyl)acetamide; Homo sapiens, Listeria monocytogenes serotype 1/2a [Paoletti 2016]
- 2-[(5'-azido-5'-deoxyadenosine)-8-thio]-N-(4-chlorophenethyl)acetamide; Homo sapiens, Listeria monocytogenes serotype 1/2a [Paoletti 2016]
- 2-[(5'-azido-5'-deoxyadenosine)-8-thio]-N-[(3-indoyl)ethyl]acetamide; Homo sapiens, Listeria monocytogenes serotype 1/2a [Paoletti 2016]
- 2-[(5'-azido-5'-deoxyadenosine)-8-thio]-N-[(4-trifluoromethyl)phenethyl]acetamide; Homo sapiens, Listeria monocytogenes serotype 1/2a [Paoletti 2016]
- 2-[(5'-azido-5'-deoxyadenosine)-8-thio]-N-[(5-chloro-3-indoyl)ethyl]acetamide; Homo sapiens, Listeria monocytogenes serotype 1/2a [Paoletti 2016]
- 2-[(5'-azido-5'-deoxyadenosine)-8-thio]-N-[(5-methoxy-3-indoyl)ethyl]acetamide; Homo sapiens, Listeria monocytogenes serotype 1/2a [Paoletti 2016]
- 2-[(5'-azido-5'-deoxyadenosine)-8-thio]-N-[3-(1-methylindolyl)ethyl]acetamide; Homo sapiens, Listeria monocytogenes serotype 1/2a [Paoletti 2016]
- 2-[(5'-azido-5'-deoxyadenosine)-8-thio]-N-phenethylacetamide; Homo sapiens, Listeria monocytogenes serotype 1/2a [Paoletti 2016]
- 2-[(5'-azido-5'-deoxyadenosine)-8-thio]-N-phenethylpropanamide; Homo sapiens, Listeria monocytogenes serotype 1/2a [Paoletti 2016]
- 2-[(5'-azido-5'-deoxyadenosine)-8-thio]-N-propargylacetamide; Homo sapiens, Listeria monocytogenes serotype 1/2a [Paoletti 2016]
- 3',5'-cAMP (3.5 mM, 20% inhibition); Strongylocentrotus purpuratus [Blomquist 1973]
- 3'-AMP (2 mM, 20% inhibition); Azotobacter vinelandii [Chung 1967]
- 3-(bromoacetyl)pyridine; Columba sp. [McGuiness 1985]
- 3-acetyl-pyridine adenine dinucleotide (1 mM, 30% inhibition); Homo sapiens [Lerner 2001]
- 3-acetylpyridine-adenine-dinucleotide (oxidized form) (0.5 mM, 10% inhibition); Azotobacter vinelandii [Chung 1967]
- 3-aldehyde-pyridine adenine dinucleotide (1 mM, 32% inhibition); Homo sapiens [Lerner 2001]
- 5'-AMP (2 mM, 15% inhibition); Azotobacter vinelandii [Chung 1967]
- 5'-thioacetyladenosine; Listeria monocytogenes [Poncet-Montange 2007]
- 5,5'-dithiobis(2-nitrobenzoate) (0.5 mM, 62% inhibition of isoenzyme 1 and 33% inhibition of isoenzyme 2); Euglena gracilis [Stephan 2000a]
- 5-hydroxy-6,8-dimethoxy-2,3-dimethyl-4H-naphtho-(2,3-b)-pyran-4-one (phytotoxin from Guanomyces polythrix, 50% inhibition at 0.0171 mM); Pisum sativum [Mata 2003]
- adenosine diphosphoribose (3.5 mM, 31% inhibition); Strongylocentrotus purpuratus [Blomquist 1973]
- ADP (2 mM, 15% inhibition); Azotobacter vinelandii [Chung 1967]
- ADP (3 mM, 29% inhibition); Methanocaldococcus jannaschii [Kawai 2005]
- ADP (3.5 mM, 63% inhibition); Strongylocentrotus purpuratus [Blomquist 1973]
- ADP (inhibits NADP+ formation by NAD+ kinase); Azotobacter vinelandii [Orringer 1971]
- ADP 5 mM, 4% inhibition of the 410000 Da isoform, 25% inhibition of the 63000 Da isoform; Avena sativa [Gallais 2001]
- AMP (3.5 mM, 29% inhibition); Strongylocentrotus purpuratus [Blomquist 1973]
- Ca2+ (12% inhibition at 0.2 mM, 50% inhibition at 2 mM); Arabidopsis thaliana [Turner 2004]
- Ca2+ (ATP-dependent activity is reduced to 72% in the presence of 20 mM Ca2+); Corynebacterium glutamicum [Lindner 2010]
- CH3HgBr (0.1 mM, 63% inhibition); Azotobacter vinelandii [Chung 1967]
- chlorpromazin 5 mM, 11% inhibition of the 410000 Da isoform, 80% inhibition of the 63000 Da isoform; Avena sativa [Gallais 2001]
- citrate (3.5 mM, 55% inhibition); Strongylocentrotus purpuratus [Blomquist 1973]
- citrinin (phytotoxin from Guanomyces polythrix, 50% inhibition above 0.120 mM); Pisum sativum [Mata 2003]
- deaminopyridinealdehyde adenine dinucleotide (0.5 mM, 10% inhibition); Azotobacter vinelandii [Chung 1967]
- di-(5'-thioadenosine); Listeria monocytogenes [Poncet-Montange 2007]
- diphosphate 5 mM, 46% inhibition of the 410000 Da isoform, 69% inhibition of the 63000 Da isoform; Avena sativa [Gallais 2001]
- dithiothreitol (0.1 mM, 81% inhibition, irreversible for isoenzyme 1 and reversible for isoenzyme 2); Euglena gracilis [Stephan 2000a]
- DTNB (0.1 mM, 74% inhibition); Azotobacter vinelandii [Chung 1967]
- EGTA 5 mM, 20% inhibition of the 410000 Da isoform, 85% inhibition of the 63000 Da isoform; Avena sativa [Gallais 2001]
- ergosta-4,6,8(14),22-tetraen-3-one (phytotoxin from Guanomyces polythrix, 50% inhibition at 0.090 mM); Pisum sativum [Mata 2003]
- Hg(CH3COO)2 (0.1 mM, complete inhibition); Azotobacter vinelandii [Chung 1967]
- HgCl2 (0.25 mM, 65% inhibition); Escherichia coli [Kawai 2001]
- HgCl2 (1 mM, 6% residual activity); Sphingomonas sp. [Ochiai 2004]
- HgCl2 (1 mM, 75% inhibition); Bacillus subtilis [Garavaglia 2003]
- iodoacetic acid 1 mM, 56% inhibition of the 63000 Da isoform, no inhibition of the 410000 Da isoform; Avena sativa [Gallais 2001]
- KCl (200 mM KCl decreases the polyphosphate-dependent activity to 75%); Corynebacterium glutamicum [Lindner 2010]
- Mn2+ (above 1 mM); Strongylocentrotus purpuratus [Blomquist 1973]
- NaCl (200 mM NaCl decreases the polyphosphate-dependent activity to 75%); Corynebacterium glutamicum [Lindner 2010]

References:
[Butler 1982] Butler, J.R.; McGuinness, E.T. Candida utilis NAD+ kinase: purification, properties and affinity gel studies (1982), Int. J. Biochem., 14, 839-844.
[Chung 1967] Chung, A.E. Nicotinamide adenine dinucleotide kinase from Azotobacter vinelandii. I. Purification and properties of the enzyme (1967), J. Biol. Chem., 242, 1182-1186.
[Bulygina 1982] Bulygina, E.R.; Telepneva, V.I. Properties of pigeon heart nicotinamide adenine dinucleotide kinase (1982), Biochem. Int., 4, 135-141.
[Blomquist 1980] Blomquist, C.H. NAD+ kinase from sea urchin eggs (1980), Methods Enzymol., 66, 101-104.
[Blomquist 1973] Blomquist, C.H. Partial purification and characterization of nicotinamide adenine dinucleotide kinase from sea urchin eggs (1973), J. Biol. Chem., 248, 7044-7048.
[Ji 1984] Ji, X.; Li, H.; Yuan, Z.; Liu, S. Immobilization of NAD kinase (1984), Ann. N. Y. Acad. Sci., 434, 264-266.
[Apps 1975] Apps, D.K. Pigeon-liver NAD kinase. The structural and kinetic basis of regulation of NADPH (1975), Eur. J. Biochem., 55, 475-483.
[Zerez 1986] Zerez, C.R.; Moul, D.E.; Andreoli, A.J. NAD kinase from Bacillus licheniformis: inhibition by NADP and other properties (1986), Arch. Microbiol., 144, 313-316.
[Orringer 1971] Orringer, B.P.; Chung, A.E. Nicotinamide adenine dinucleotide kinase from Azotobacter vinelandii cells. A possible mechanism for the enzyme reaction (1971), Biochim. Biophys. Acta, 250, 86-91.
[Tseng 1979] Tseng, Y.M.; Harris, B.G.; Jacobson, M.K. Isolation and characterization of yeast nicotinamide adenine dinucleotide kinase (1979), Biochim. Biophys. Acta, 568, 205-214.
[Garavaglia 2003] Garavaglia, S.; Galizzi, A.; Rizzi, M. Allosteric regulation of Bacillus subtilis NAD kinase by quinolinic acid (2003), J. Bacteriol., 185, 4844-4850.
[Mori 2001] Mori, S.; Kawai, S.; Mikami, B.; Murata, K. Crystallization and preliminary X-ray analysis of NAD kinase from Mycobacterium tuberculosis H37Rv (2001), Acta Crystallogr. Sect. D, 57, 1319-1320.
[Delumeau 1998a] Delumeau, O.; Pou, M.A.; Montrichard, F.; Laval-Martin, D.L. Effect of aluminum on the NAD+ kinase activity of Euglena gracilis grown heterotrophically (1998), Biol. Plant., 41, 415-425.
[Kawai 2001] Kawai, S.; Mori, S.; Mukai, T.; Hashimoto, W.; Murata, K. Molecular characterization of Escherichia coli NAD kinase (2001), Eur. J. Biochem., 268, 4359-4365.
[Liao 1996] Liao, B.; Gawienowski, M.C.; Zielinski, R.E. Differential stimulation of NAD kinase and binding of peptide substrates by wild-type and mutant plant calmodulin isoforms (1996), Arch. Biochem. Biophys., 327, 53-60.
[Kawai 2003] Kawai, S.; Mori, S.; Murata, K. Primary structure of inorganic polyphosphate/ATP-NAD kinase from Micrococcus flavus, and occurrence of substrate inorganic polyphosphate for the enzyme (2003), Biosci. Biotechnol. Biochem., 67, 1751-1760.
[Stephan 2000a] Stephan, C.; Renard, M.; Montrichard, F. Evidence for the existence of two soluble NAD(+) kinase isoenzymes in Euglena gracilis Z (2000), Int. J. Biochem. Cell Biol., 32, 855-863.
[Lerner 2001] Lerner, F.; Niere, M.; Ludwig, A.; Ziegler, M. Structural and functional characterization of human NAD kinase (2001), Biochem. Biophys. Res. Commun., 288, 69-74.
[Guerrier 1997] Guerrier, G.; Delumeau, O.; Renard, M.; Laval-Martin, D. Proline metabolism and NAD kinase activity in soybean calli during short- and long-term exposures to light and NaCl (1997), Biol. Plant., 40, 1-9.
[Morere-Le Paven 1998] Morere-Le Paven, M.C.; Montrichard, F.; Lucet, I.; Jalouzot, R.; Laval-Martin, D.L. NAD+ kinase activities in Euglena gracilis and Phaseolus vulgaris (1998), Biol. Plant., 40, 565-574.
[Lee 1997] Lee, S.H.; Seo, H.Y.; Kim, J.C.; Heo, W.D.; Chung, W.S.; Lee, K.J.; Kim, M.C.; Cheong, Y.H.; Choi, J.Y.; Lim, C.O.; Cho, M.J. Differential activation of NAD kinase by plant calmodulin isoforms. The critical role of domain I (1997), J. Biol. Chem., 272, 9252-9259.
[Stephan 2000b] Stephan, C.; Laval-Martin, D.L. Changes in NAD+ kinase activity during germination of Phaseolus vulgaris and P. acutifolius, and effects of drought stress (2000), J. Plant Physiol., 157, 65-73.
[Gallais 2000] Gallais, S.; De Crescenzo, M.A.P.; Laval-Martin, D.L. Changes in soluble and membrane-bound isoforms of calcium-calmodulin-dependent and -independent NAD+ kinase, during the culture of after-ripened and dormant seeds of Avena sativa (2000), Aust. J. Plant Physiol., 27, 649-658.
[Delumeau 1998b] Delumeau, O.; Montrichard, F.; Laval-Martin, D.L. NAD+ kinase activity, calmodulin levels during the growth of isolated cells from Lycopersicon pimpinellifolium and kinetic constants of the calmodulin-dependent NAD+ kinase (1998), Plant Sci., 138, 43-52.
[Muto 1983] Muto, S. Kinetic nature of calmodulin-dependent NAD kinase from pea seedlings (1983), Z. Pflanzenphysiol., 109, 385-393.
[Williams 1985] Williams, M.B.; Jones, H.P. Calmodulin-dependent NAD kinase of human neutrophils (1985), Arch. Biochem. Biophys., 237, 80-87.
[McGuiness 1985] McGuiness, E.T.; Butler, J.R. NAD+ kinase-a review (1985), Int. J. Biochem., 17, 1-11.
[Gallais 2001] Gallais, S.; de Crescenzo, M.A.; Laval-Martin, D.L. Characterization of soluble calcium calmodulin-dependent and -independent NAD+ kinases from Avena sativa seeds (2001), Aust. J. Plant Physiol., 28, 363-371.
[Turner 2004] Turner, W.L.; Waller, J.C.; Vanderbeld, B.; Snedden, W.A. Cloning and characterization of two NAD kinases from Arabidopsis. identification of a calmodulin binding isoform (2004), Plant Physiol., 135, 1243-1255.
[Sakuraba 2005] Sakuraba, H.; Kawakami, R.; Ohshima, T. First archaeal inorganic polyphosphate/ATP-dependent NAD kinase, from hyperthermophilic archaeon Pyrococcus horikoshii: cloning, expression, and characterization (2005), Appl. Environ. Microbiol., 71, 4352-4358.
[Raffaelli 2004] Raffaelli, N.; Finaurini, L.; Mazzola, F.; Pucci, L.; Sorci, L.; Amici, A.; Magni, G. Characterization of Mycobacterium tuberculosis NAD kinase: functional analysis of the full-length enzyme by site-directed mutagenesis (2004), Biochemistry, 43, 7610-7617.
[Shi 2005] Shi, F.; Kawai, S.; Mori, S.; Kono, E.; Murata, K. Identification of ATP-NADH kinase isozymes and their contribution to supply of NADP(H) in Saccharomyces cerevisiae (2005), FEBS J., 272, 3337-3349.
[Mata 2003] Mata, R.; Gamboa, A.; Macias, M.; Santillan, S.; Ulloa, M.; Gonzalez Mdel, C. Effect of selected phytotoxins from Guanomyces polythrix on the calmodulin-dependent activity of the enzymes cAMP phosphodiesterase and NAD-kinase (2003), J. Agric. Food Chem., 51, 4559-4562.
[Mori 2005b] Mori, S.; Kawai, S.; Shi, F.; Mikami, B.; Murata, K. Molecular conversion of NAD Kinase to NADH kinase through single amino acid residue substitution (2005), J. Biol. Chem., 280, 24104-24112.
[Liu 2005] Liu, J.; Lou, Y.; Yokota, H.; Adams, P.D.; Kim, R.; Kim, S.H. Crystal structures of an NAD kinase from Archaeoglobus fulgidus in complex with ATP, NAD, or NADP (2005), J. Mol. Biol., 354, 289-303.
[Karita 2004] Karita, E.; Yamakawa, H.; Mitsuhara, I.; Kuchitsu, K.; Ohashi, Y. Three types of tobacco calmodulins characteristically activate plant NAD kinase at different Ca2+ concentrations and pHs (2004), Plant Cell Physiol., 45, 1371-1379.
[Ochiai 2004] Ochiai, A.; Mori, S.; Kawai, S.; Murata, K. Overexpression, purification, and characterization of ATP-NAD kinase of Sphingomonas sp. A1 (2004), Protein Expr. Purif., 36, 124-130.
[Kawai 2005] Kawai, S.; Fukuda, C.; Mukai, T.; Murata, K. MJ0917 in archaeon Methanococcus jannaschii is a novel NADP phosphatase/NAD kinase (2005), J. Biol. Chem., 280, 39200-39207.
[Takahashi 2006] Takahashi, H.; Watanabe, A.; Tanaka, A.; Hashida, S.N.; Kawai-Yamada, M.; Sonoike, K.; Uchimiya, H. Chloroplast NAD kinase is essential for energy transduction through the xanthophyll cycle in photosynthesis (2006), Plant Cell Physiol., 47, 1678-1682.
[Kawai 2008a] Kawai, S.; Murata, K. Structure and function of NAD kinase and NADP phosphatase: key enzymes that regulate the intracellular balance of NAD(H) and NADP(H) (2008), Biosci. Biotechnol. Biochem., 72, 919-930.
[Pollak 2007] Pollak, N.; Niere, M.; Ziegler, M. NAD kinase levels control the NADPH concentration in human cells (2007), J. Biol. Chem., 282, 33562-33571.
[Poncet-Montange 2007] Poncet-Montange, G.; Assairi, L.; Arold, S.; Pochet, S.; Labesse, G. NAD kinases use substrate-assisted catalysis for specific recognition of NAD (2007), J. Biol. Chem., 282, 33925-33934.
[Takahashi 2009] Takahashi, H.; Takahara, K.; Hashida, S.N.; Hirabayashi, T.; Fujimori, T.; Kawai-Yamada, M.; Yamaya, T.; Yanagisawa, S.; Uchimiya, H. Pleiotropic modulation of carbon and nitrogen metabolism in Arabidopsis plants overexpressing the NAD kinase2 gene (2009), Plant Physiol., 151, 100-113.
[Waller 2010] Waller, J.C.; Dhanoa, P.K.; Schumann, U.; Mullen, R.T.; Snedden, W.A. Subcellular and tissue localization of NAD kinases from Arabidopsis: compartmentalization of de novo NADP biosynthesis (2010), Planta, 231, 305-317.
[Lindner 2010] Lindner, S.N.; Niederholtmeyer, H.; Schmitz, K.; Schoberth, S.M.; Wendisch, V.F. Polyphosphate/ATP-dependent NAD kinase of Corynebacterium glutamicum: biochemical properties and impact of ppnK overexpression on lysine production (2010), Appl. Microbiol. Biotechnol., 87, 583-593.
[Jeelani 2013] Jeelani, G.; Husain, A.; Sato, D.; Soga, T.; Suematsu, M.; Nozaki, T. Biochemical and functional characterization of novel NADH kinase in the enteric protozoan parasite Entamoeba histolytica (2013), Biochimie, 95, 309-319.
[Shi 2012a] Shi, F.; Huan, X.; Wang, X.; Ning, J. Overexpression of NAD kinases improves the L-isoleucine biosynthesis in Corynebacterium glutamicum ssp. lactofermentum (2012), Enzyme Microb. Technol., 51, 73-80.
[Ohashi 2011] Ohashi, K.; Kawai, S.; Koshimizu, M.; Murata, K. NADPH regulates human NAD kinase, a NADP+-biosynthetic enzyme (2011), Mol. Cell. Biochem., 355, 57-64.
[Ohashi 2012] Ohashi, K.; Kawai, S.; Murata, K. Identification and characterization of a human mitochondrial NAD kinase (2012), Nat. Commun., 3, 1248.
[Gelin 2012] Gelin, M.; Poncet-Montange, G.; Assairi, L.; Morellato, L.; Huteau, V.; Dugue, L.; Dussurget, O.; Pochet, S.; Labesse, G. Screening and in situ synthesis using crystals of a NAD kinase lead to a potent antistaphylococcal compound (2012), Structure, 20, 1107-1117.
[Paoletti 2016] Paoletti, J.; Assairi, L.; Gelin, M.; Huteau, V.; Nahori, M.A.; Dussurget, O.; Labesse, G.; Pochet, S. 8-Thioalkyl-adenosine derivatives inhibit Listeria monocytogenes NAD kinase through a novel binding mode (2016), Eur. J. Med. Chem., 124, 1041-1056 .
[Li 2018] Li, B.; Wang, X.; Tai, L.; Ma, T.; Shalmani, A.; Liu, W.; Li, W.; Chen, K. NAD kinases Metabolic targets controlling redox co-enzymes and reducing power partitioning in plant stress and development (2018), Front. Plant Sci., 9, 379 .